CSF2RA (Homo sapiens): relations recorded in NCI Pathway Interaction Database
The pairs below are inferred automatically from reactions and complexes. Any citations are for those, not for the pair itself.

CSF2RA catalyses a step that follows the step catalysed by EFNA1 [PMID 1652056, 7556092, 7982920, 8052307, 8643691, 9029085 and 34 more]; EPHA2 [PMID 1652056, 7556092, 7982920, 8052307, 8643691, 9029085 and 34 more]; ESR1 [PMID 1652056, 7556092, 7982920, 8052307, 8643691, 9029085 and 34 more]; GAB1 [PMID 1652056, 7556092, 7982920, 8052307, 8643691, 9029085 and 34 more]; GNB1 [PMID 1652056, 7556092, 7982920, 8052307, 8643691, 9029085 and 34 more]; GNG2 [PMID 1652056, 7556092, 7982920, 8052307, 8643691, 9029085 and 34 more]; GRAP2 [PMID 1652056, 7556092, 7982920, 8052307, 8643691, 9029085 and 34 more]; IL2 [PMID 1652056, 7556092, 7982920, 8052307, 8643691, 9029085 and 34 more]; IL2RA [PMID 1652056, 7556092, 7982920, 8052307, 8643691, 9029085 and 34 more]; IL2RB [PMID 1652056, 7556092, 7982920, 8052307, 8643691, 9029085 and 34 more]; IL2RG [PMID 1652056, 7556092, 7982920, 8052307, 8643691, 9029085 and 34 more]; JAK1 [PMID 1652056, 7556092, 7982920, 8052307, 8643691, 9029085 and 34 more]; JAK3 [PMID 1652056, 7556092, 7982920, 8052307, 8643691, 9029085 and 34 more]; LAT [PMID 1652056, 7556092, 7982920, 8052307, 8643691, 9029085 and 34 more]; LCK [PMID 1652056, 7556092, 7982920, 8052307, 8643691, 9029085 and 34 more]; LCP2 [PMID 1652056, 7556092, 7982920, 8052307, 8643691, 9029085 and 34 more]; NHERF1 [PMID 1652056, 7556092, 7982920, 8052307, 8643691, 9029085 and 34 more]; NHERF2 [PMID 1652056, 7556092, 7982920, 8052307, 8643691, 9029085 and 34 more]; PDGFB [PMID 1652056, 7556092, 7982920, 8052307, 8643691, 9029085 and 34 more]; PDGFRB [PMID 1652056, 7556092, 7982920, 8052307, 8643691, 9029085 and 34 more]; PELP1 [PMID 1652056, 7556092, 7982920, 8052307, 8643691, 9029085 and 34 more]; PIK3CB [PMID 1652056, 7556092, 7982920, 8052307, 8643691, 9029085 and 34 more]; PIK3CG [PMID 1652056, 7556092, 7982920, 8052307, 8643691, 9029085 and 34 more]; PIK3R6 [PMID 1652056, 7556092, 7982920, 8052307, 8643691, 9029085 and 34 more]; PTEN [PMID 1652056, 7556092, 7982920, 8052307, 8643691, 9029085 and 34 more].
CSF2RA catalyses a step that follows the step catalysed by SRC [PMID 1652056, 7556092, 7982920, 8052307, 8643691, 9029085 and 34 more]; VAV1 [PMID 1652056, 7556092, 7982920, 8052307, 8643691, 9029085 and 34 more].